RHEA:38267: 2-methylfumaryl-CoA isomerase

Enzyme classification: EC 5.4.1.3, 2-methylfumaryl-CoA isomerase
Equation: 2-methylfumaryl-CoA = 3-methylfumaryl-CoA
Left side:
- 2-methylfumaryl-CoA [mesaconyl-CoA(5−)]: CHEBI:75635; formula C26H35N7O19P3S, charge -5; SMILES C/C(=C\C(=O)[O-])C(=O)SCCNC(=O)CCNC(=O)[C@H](O)C(C)(C)COP(=O)([O-])OP(=O)([O-])OC[C@H]1O[C@@H](n2cnc3c(N)ncnc32)[C@H](O)[C@@H]1OP(=O)([O-])[O-]
Right side:
- 3-methylfumaryl-CoA [3-methylfumaryl-CoA(5−)]: CHEBI:75636; formula C26H35N7O19P3S, charge -5; SMILES C/C(=C\C(=O)SCCNC(=O)CCNC(=O)[C@H](O)C(C)(C)COP(=O)([O-])OP(=O)([O-])OC[C@H]1O[C@@H](n2cnc3c(N)ncnc32)[C@H](O)[C@@H]1OP(=O)([O-])[O-])C(=O)[O-]
Reaction SMILES (left to right): C/C(=C\C(=O)[O-])C(=O)SCCNC(=O)CCNC(=O)[C@H](O)C(C)(C)COP(=O)([O-])OP(=O)([O-])OC[C@H]1O[C@@H](N2C=NC3=C2N=CN=C3N)[C@H](O)[C@@H]1OP(=O)([O-])[O-]>>C/C(=C\C(=O)SCCNC(=O)CCNC(=O)[C@H](O)C(C)(C)COP(=O)([O-])OP(=O)([O-])OC[C@H]1O[C@@H](N2C=NC3=C2N=CN=C3N)[C@H](O)[C@@H]1OP(=O)([O-])[O-])C(=O)[O-]
Status: approved, chemically balanced.
Cross-references: KEGG R09283; MetaCyc RXN-13230

Enzymes curated in Swiss-Prot (1 proteins, 1 organisms):
- Chloroflexus aurantiacus (strain ATCC 29366 / DSM 635 / J-10-fl): mct, 2-methylfumaryl-CoA isomerase (A9WC36; experimental; PMID:19955419)

Literature: PMID:19955419
